MNXR175696: R262-RXN.c

Reaction: NAD(P) + D-mannitol 1-phosphate = NAD(P)H + L-sorbose 1-phosphate
Not balanced or not checked.
Compounds:
- NAD(P) (MNXM137; metacycM:NAD-P-OR-NOP), C21H25N7O14P2*, charge -1, SMILES [*]O[C@@H]1[C@H](O)[C@@H](COP(=O)([O-])OP(=O)([O-])OC[C@H]2O[C@@H]([N+]3=CC=CC(C(N)=O)=C3)[C@H](O)[C@@H]2O)O[C@H]1N1C=NC2=C(N)N=CN=C21
- D-mannitol 1-phosphate (MNXM90126; chebi:61381), C6H13O9P, charge -2, SMILES O=P([O-])([O-])OC[C@@H](O)[C@@H](O)[C@H](O)[C@H](O)CO
- NAD(P)H (MNXM162231; metacycM:NADH-P-OR-NOP), C21H26N7O14P2*, charge -2, SMILES [*]O[C@@H]1[C@H](O)[C@@H](COP(=O)([O-])OP(=O)([O-])OC[C@H]2O[C@@H](N3C=CCC(C(N)=O)=C3)[C@H](O)[C@@H]2O)O[C@H]1N1C=NC2=C1N=CN=C2N
- L-sorbose 1-phosphate (MNXM722989; chebi:38342), C6H13O9P, charge 0, SMILES O=C(COP(=O)(O)O)[C@@H](O)[C@H](O)[C@@H](O)CO
EC numbers: 1.1.1.-

The same reaction in each source database:
- ModelSEED rxn20698 (R262-RXN.c): H+ + L-Sorbose 1P + NADH-P-OR-NOP = D-glucitol 6-phosphate + NAD-P-OR-NOP
